AMP biosynthesis via de novo pathway in Streptococcus pneumoniae serotype 4 (strain ATCC BAA-334 / TIGR4)

Class: Purine metabolism

Sub-pathway: AMP from IMP
Step 1 of 2: Adenylosuccinate synthetase, gene purA (SP_0019), UniProt P65887, EC 6.3.4.4
  IMP + L-aspartate + GTP = N(6)-(1,2-dicarboxyethyl)-AMP + GDP + phosphate + 2 H(+) [RHEA:15753]
  Cofactors: Mg(2+)
  Location: Cytoplasm
  Function: Plays an important role in the de novo pathway of purine nucleotide biosynthesis. Catalyzes the first committed step in the biosynthesis of AMP from IMP.
  Evidence for the pathway: by sequence model
